ITP(3-) (Homo sapiens): relations recorded in Recon X
Pathway Commons derived these pairs by rule from the database's reactions. Any PMIDs belong to those reactions, and may not test the pair.

ITP(3-) is produced from D-tagatofuranose 1,6-bisphosphate(4-) [PMID 131802, 1810251]; IDP(3-) [PMID 131802, 1810251, 9099850, 15652174, 16752921, 17095758].
ITP(3-) is used to produce ATP(4-) [PMID 9099850]; D-fructose 6-phosphate(2-) [PMID 7061426, 7150652, 8717435, 16906315]; D-glucopyranose 6-phosphate(2-) [PMID 7061426, 7150652, 8717435, 16906315]; D-glucosamine 6-phosphate [PMID 7061426, 7150652, 8717435, 16906315]; D-mannose 6-phosphate [PMID 7061426, 7150652, 8717435, 16906315]; D-tagatofuranose 1,6-bisphosphate(4-) [PMID 131802, 1810251]; IDP(3-) [PMID 131802, 1810251, 7061426, 7150652, 8717435, 9099850 and 4 more]; IMP(2-) [PMID 11278832]; N-acetyl-D-galactosamine 1-phosphate.
ITP(3-) reacts with ADP [PMID 9099850]; D-fructose [PMID 7061426, 7150652, 8717435, 16906315]; D-glucopyranose [PMID 7061426, 7150652, 8717435, 16906315]; D-glucosamine [PMID 7061426, 7150652, 8717435, 16906315]; D-mannose [PMID 7061426, 7150652, 8717435, 16906315]; D-tagatofuranose 6-phosphate(2-) [PMID 131802, 1810251]; N-acetyl-D-galactosamine.